3-hydroxydecanoyl-CoA (cpd16776) in ModelSEED biochemistry

formula C31H50N7O18P3S, charge -4; SMILES CCCCCCCC(O)CC(=O)SCCNC(=O)CCNC(=O)[C@H](O)C(C)(C)COP(=O)([O-])OP(=O)([O-])OC[C@H]1O[C@@H](n2cnc3c(N)ncnc32)[C@H](O)[C@@H]1OP(=O)([O-])[O-]; InChIKey HIVSMYZAMUNFKZ-OUDFDEKCSA-J

Synonyms: 3-hydroxy-decanoyl-CoA; 3-hydroxycapryl-CoA(4-); 3-hydroxycapryl-coenzyme A(4-); 3-hydroxydecanoyl-coenzyme A(4-)

MetaCyc CPD-15694; ChEBI 86041

Formed in:
- H2O + trans-2-decaenoyl-CoA <=> 3-hydroxydecanoyl-CoA (rxn12961)
- H2O + (2E)-Decenoyl-CoA <=> 3-hydroxydecanoyl-CoA (rxn52263)
Consumed in:
- NAD + 3-hydroxydecanoyl-CoA <=> NADH + H+ + 3-keto-decanoyl-CoA (rxn12969)